MNXR201769: reaction in the MetaNetX namespace

Reaction: 2 PMF (MNXM01) [side 1] + Zn(2+) (MNXM729215) [side 2] = 2 PMF (MNXM01) [side 2] + Zn(2+) (MNXM729215) [side 1]
Mass and charge balanced. Transport between compartments.
Compounds:
- PMF (MNXM01; mnx:PMF), H, charge 1, SMILES [H+]
- Zn(2+) (MNXM729215; chebi:29105), Zn, charge 2, SMILES [Zn+2]

The same reaction in each source database:
- Rhea 72627: Zn(2+)(in) + 2 H(+)(out) = Zn(2+)(out) + 2 H(+)(in)
